Module: Biotin biosynthesis, pimeloyl-ACP/CoA => biotin
KEGG module M00123
Class: Pathway modules > Metabolism of cofactors and vitamins > Cofactor and vitamin metabolism

Reaction steps
1) Pimeloyl-[acyl-carrier protein] => 8-Amino-7-oxononanoate. Pimeloyl-[acyl-carrier protein] + L-Alanine <=> 8-Amino-7-oxononanoate + Acyl-carrier protein + CO2 (R10124, EC 2.3.1.47); catalysed by 8-amino-7-oxononanoate synthase (bioF, K00652). Genes: Arabidopsis BIOF; E. coli bioF.
2) New starting compound: Pimeloyl-CoA => 8-Amino-7-oxononanoate. Pimeloyl-CoA + L-Alanine <=> 8-Amino-7-oxononanoate + CoA + CO2 (R03210, EC 2.3.1.47); catalysed by 8-amino-7-oxononanoate synthase (bioF, K00652). Genes: Arabidopsis BIOF; E. coli bioF.
3) 8-Amino-7-oxononanoate => 7,8-Diaminononanoate. S-Adenosyl-L-methionine + 8-Amino-7-oxononanoate <=> S-Adenosyl-4-methylthio-2-oxobutanoate + 7,8-Diaminononanoate (R03231, EC 2.6.1.62); catalysed by adenosylmethionine---8-amino-7-oxononanoate aminotransferase (bioA, K00833), bifunctional dethiobiotin synthetase / spermidine---8-amino-7-oxononanoate transaminase (BIO3-BIO1, K19562). Genes: budding yeast BIO3; Arabidopsis BIO1; E. coli bioA.
Alternative to step 3: 8-Amino-7-oxononanoate => 7,8-Diaminononanoate. L-Lysine + 8-Amino-7-oxononanoate <=> L-2-Aminoadipate 6-semialdehyde + 7,8-Diaminononanoate (R10699, EC 2.6.1.105); catalysed by lysine---8-amino-7-oxononanoate aminotransferase (bioA, bioK, K19563).
4) 7,8-Diaminononanoate => Dethiobiotin. ATP + 7,8-Diaminononanoate + CO2 <=> ADP + Orthophosphate + Dethiobiotin (R03182, EC 6.3.3.3); catalysed by dethiobiotin synthetase (bioD, K01935), bifunctional dethiobiotin synthetase / spermidine---8-amino-7-oxononanoate transaminase (BIO3-BIO1, K19562). Genes: budding yeast BIO4; Arabidopsis BIO1; E. coli bioD, bidA.
5) Dethiobiotin => Biotin. Dethiobiotin + Sulfur donor + 2 S-Adenosyl-L-methionine + 2 e- + 2 H+ <=> Biotin + 2 L-Methionine + 2 5'-Deoxyadenosine (R01078, EC 2.8.1.6); catalysed by biotin synthase (bioB, K01012). Genes: budding yeast BIO2; Arabidopsis BIO2; E. coli bioB.

Required orthologs, block by block
1) 8-amino-7-oxononanoate synthase (bioF, K00652)
2) [adenosylmethionine---8-amino-7-oxononanoate aminotransferase (bioA, K00833) or lysine---8-amino-7-oxononanoate aminotransferase (bioA, bioK, K19563)], then [dethiobiotin synthetase (bioD, K01935) or bifunctional dethiobiotin synthetase / spermidine---8-amino-7-oxononanoate transaminase (BIO3-BIO1, K19562)]
3) biotin synthase (bioB, K01012)

Logical definition
K00652 ((K00833,K19563) K01935,K19562) K01012

Organisms with the complete set
5519 genomes: Bacteria 5189, Plants 173, Fungi 129, Archaea 23, Protists 5
Including Arabidopsis thaliana (thale cress), Escherichia coli K-12 MG1655, Bacillus subtilis subsp. subtilis 168

Pathways
Biotin metabolism (map00780)
Metabolic pathways (map01100)
Biosynthesis of cofactors (map01240)

References
Lin S and Cronan JE. Closing in on complete pathways of biotin biosynthesis. Mol Biosyst 7:1811-21 (2011) doi:10.1039/c1mb05022b
